Pathway figure: ROLES OF THE RAF/MEK/ERK PATHWAY IN CELL GROWTH, MALIGNANT TRANSFORMATION AND DRUG RESISTANCE
Paper: ROLES OF THE RAF/MEK/ERK PATHWAY IN CELL GROWTH, MALIGNANT TRANSFORMATION AND DRUG RESISTANCE. James A. McCubrey, et al. Biochim Biophys Acta. ;1773(8):1263-1284. PMC2696318, F2

Caption: Many other non MEK1/ERK mediated functions of Raf-1 have been postulated. Some of the purported roles (e.g., cell cycle regulatory, anti-apoptotic effects on NF-κB activation) may be more likely than others (e.g., effects of Raf-1 on p53 transcription). BCR-ABL can activate Raf-1 activity and thus have anti-apoptotic and cell cycle effects. Raf can activate the Cdc25 phosphatase which results in CDK activation.
